Pathway figure: Effect of macrophage polarization on the expression of the oxytocin signalling system in enteric neurons
Paper: The effect of macrophage polarization on the expression of the oxytocin signalling system in enteric neurons. Yao Shi, et al. J Neuroinflammation. 2021;18:261. PMC8573870, F11
Text mining of the figure suggests these Homo sapiens genes: TNF, IL6, IL1B, STAT3, IL4, SMAD2, SMAD3, PEG3

Caption: The mechanism by which macrophage polarization modulates the OT signalling system. LPS induces M1-like polarization to secrete proinflammatory factors that activate the STAT3 and NF-κB pathways to inhibit the OT signalling system in enteric neurons. IL4 induces M2-like polarization to secrete anti-inflammatory factors that activate the Smad2/3 pathway to upregulate the OT signalling system by inhibiting the expression of Peg3 in enteric neurons. OT may be a potent agent for the treatment of gastrointestinal disorders caused by immune dysfunction
